Pathway: glycine biosynthesis
Organism: Moorella thermoacetica (strain ATCC 39073 / JCM 9320)

Class: Amino-acid biosynthesis

Sub-pathway: glycine from L-serine
Step 1 of 1: Serine hydroxymethyltransferase, gene glyA (Moth_2390), UniProt Q2RFW7, EC 2.1.2.1
  (6R)-5,10-methylene-5,6,7,8-tetrahydrofolate + glycine + H2O = (6S)-5,6,7,8-tetrahydrofolate + L-serine [RHEA:15481]
  Cofactors: pyridoxal 5'-phosphate
  Location: Cytoplasm
  Evidence for the pathway: by sequence model
